Lipopolysaccharide metabolism in Salmonella typhimurium (strain LT2 / SGSC1412 / ATCC 700720)

Class: Bacterial outer membrane biogenesis

Member: Lipopolysaccharide core heptose(II)-phosphate phosphatase, gene ais (STM2296), UniProt Q8ZNF4, EC 3.1.3.-
  Location: Periplasm
  Function: Catalyzes the dephosphorylation of heptose(II) of the outer membrane lipopolysaccharide core. Required for iron(3+) resistance.
